Identification of hub genes associated with acute kidney injury induced by renal ischemia–reperfusion injury in mice
Identification of hub genes associated with acute kidney injury induced by renal ischemia–reperfusion injury in mice. Sheng He, et al. Front Physiol. 2022;13:951855. PMC9557154, F6

KEGG pathway enriched by common differential genes. (A) NOD-like receptor signaling pathway, (B) MAPK signaling pathway, (C) apoptosis signaling pathway, and (D) cell cycle signaling pathway. Note: genes marked in red in signaling pathways are expressed as differentially expressed genes in this study.
